spiromastixone L biosynthetic gene cluster (FunBGCs FBGC00755)

Organism: Spiromastix sp. SCSIO F190

Genes, in cluster order
- 2753 (XHH12424.1; 567 aa, +): FAD-dependent halogenase 2753

References: PMID 39303077